Mcee (MGI:MGI:1920974)
Organism: Mus musculus
Type: Gene Ontology causal activity model

Other statements:
- Mcee (located in mitochondrion (part of brain)) [PMID 14651853]
- Mcee (located in mitochondrion (part of heart)) [PMID 14651853]
- Mcee (located in mitochondrion (part of liver)) [PMID 14651853]
- Mcee (located in mitochondrion (part of metanephros)) [PMID 14651853]
- Mcee (located in mitochondrion) [PMID 18614015]